2,3,5-trimethyl-6-(12-hydroxy-5,10-dodecadiynyl)-1,4-benzoquinone
Rattus norvegicus, Comparative Toxicogenomics Database, MeSH C036837

2,3,5-trimethyl-6-(12-hydroxy-5,10-dodecadiynyl)-1,4-benzoquinone results in decreased activity of protein:
- Alox5 (PMID 2724698)

Interactions in context:
- 2,3,5-trimethyl-6-(12-hydroxy-5,10-dodecadiynyl)-1,4-benzoquinone inhibits the reaction [Arachidonic Acid results in decreased activity of SOD1 protein] (PMID 16982041)
- 2,3,5-trimethyl-6-(12-hydroxy-5,10-dodecadiynyl)-1,4-benzoquinone inhibits the reaction [Arachidonic Acid results in increased activity of SOD2 protein] (PMID 16982041)

Effects on cell and tissue processes:
- 2,3,5-trimethyl-6-(12-hydroxy-5,10-dodecadiynyl)-1,4-benzoquinone inhibits the reaction [[ferrous chloride co-treated with Ascorbic Acid] results in increased lipid oxidation], in Brain, Subcellular Fractions (PMID 23238474)
- 2,3,5-trimethyl-6-(12-hydroxy-5,10-dodecadiynyl)-1,4-benzoquinone inhibits the reaction [[[ferrous chloride co-treated with Ascorbic Acid] results in increased lipid oxidation] which results in increased abundance of Thiobarbituric Acid Reactive Substances], in Brain, Subcellular Fractions (PMID 23238474)
